Drug: Dymanthine hydrochloride (USAN)
KEGG drug D03924

[Properties]
  Formula: C20H43N. HCl
  Exact mass: 333.3162
  Mol weight: 334.02

[Efficacy]
  Anthelmintic

[Cross-references]
  CAS: 1613-17-8
  PubChem: 47205913
  LigandBox: D03924
  NIKKAJI: J334.155K
